Pathway figure: Molecular structures of selected plant volatiles (BVOC) emitted in response to a variety of stress factors
Paper: Quantitative patterns between plant volatile emissions induced by biotic stresses and the degree of damage. Ülo Niinemets, et al. Front Plant Sci. 2013;4:262. PMC3719043, F1

Caption: Molecular structures of selected plant volatiles (BVOC) emitted in response to a variety of stress factors. Green leaf volatiles (GLV), also called volatiles of lipoxygenase pathway (LOX) are formed via the lipoxygenase pathway and constitute the ubiquitous stress response (; ; ). Terpenoids comprise the largest class of plant secondary metabolites. Various terpenoids are emitted in several constitutive emitters, and emissions of specific terpenoids are elicited in response to different stresses (; , ; ). Emissions of benzenoids and phenylpropanoids have been less investigated, but the constitutive emissions of these compounds are often characteristic to flowers, and sometimes to leaves (; ; ; ). Furthermore, methyl salicylate is a characteristic stress-induced volatile (; ), and there is evidence that methyl benzoate may also be released in response to stress (). Different biochemical pathways are responsible for synthesis of different compound classes (Figure ).
